EC 1.14.99.47: (+)-larreatricin hydroxylase

Class: Oxidoreductases (EC 1.-.-.-) > Acting on paired donors, with incorporation or reduction of molecular oxygen. The oxygen incorporated need not be derived from O2 (EC 1.14.-.-) > Miscellaneous (EC 1.14.99.-)
Reaction catalysed:
- (+)-larreatricin + AH2 + O2 = (+)-3'-hydroxylarreatricin + A + H2O
Rhea reactions: (+)-larreatricin + AH2 + O2 = (+)-3'-hydroxylarreatricin + A + H2O (RHEA:34259)
Comments:
- Isolated from the plant Larrea tridentata (creosote bush).
- The enzyme has a strong preference for the 3' position of (+)-larreatricin.
Cofactors recorded on its proteins: Cu(2+) (1)

Swiss-Prot proteins (1 in 1 organisms):
- Larrea tridentata (Creosote bush) (Zygophyllum tridentatum): Q6UIL3
